tyrosine
Type: small molecule
Organism: Homo sapiens
Identifier: CHEBI:18186

Targets:
1. tyrosine (small molecule) up-regulates the quantity of AminoAcids (stimulus). PMID 29259120
2. tyrosine (small molecule) up-regulates the quantity of L-dopa (small molecule) as its precursor. NBK536726
3. tyrosine (small molecule) up-regulates the quantity of Tyr-tRNA(Tyr) (small molecule) as its precursor. PMID 16429158
4. tyrosine (small molecule) up-regulates the quantity of tyramine (small molecule) as its precursor. NBK536726